A human disease entry

## Drugs
- Cytarabine

The disease described above: Neoplastic meningitis
KEGG disease H01668
Category: Nervous system disease

Neoplastic meningitis (NM) is a diffuse dissemination of tumor cells into the cerebrospinal fluid (CSF) and/or leptomeninges. NM is reported in patients with solid tumours (carcinomatous meningitis), haematological malignancies (leukaemic or lymphomatous meningitis), or primary brain tumours. Malignant cells reach the CSF and meninges by direct invasion from tumors located near or within the central nervous system (CNS), or via the bloodstream or other pathways that contact the CNS. The molecular changes responsible for the development of NM are not well delineated, but it is likely that they involve changes in molecules responsible for tumor cell adhesion, migration, and proliferation.

## Classification
- Human diseases in ICD-11 classification > 08 Diseases of the nervous system > Other disorders of the nervous system > 8E40  Disorders of the meninges excluding infection

## Cross-references
- ICD-11: 8E40.0
- MeSH: D008581

## References
- Chamberlain MC. Neoplastic meningitis. Oncologist 13:967-77 (2008) PMID:16632315 [marker, drug]
- Fields MM. How to recognize and treat neoplastic meningitis. J Adv Pract Oncol 4:155-60 (2013) PMID:25031995 [drug]
- Strik H and Prommel P. Diagnosis and individualized therapy of neoplastic meningitis. Expert Rev Anticancer Ther 10:1137-48 (2010) doi:10.1586/era.10.86
- Gleissner B and Chamberlain MC. Neoplastic meningitis. Lancet Neurol 5:443-52 (2006) PMID:16632315 [marker, drug]
- Mammoser AG and Groves MD. Biology and therapy of neoplastic meningitis. Curr Oncol Rep 12:41-9 (2010) doi:10.1007/s11912-009-0079-2
- Groves MD. The pathogenesis of neoplastic meningitis. Curr Oncol Rep 5:15-23 (2003) doi:10.1007/s11912-003-0082-y
